Relations of Homo sapiens LRBA in Comparative Toxicogenomics Database, through Pathway Commons
This database curates links between chemicals and genes. Its gene-to-gene pairs are inferred by rule, often only because both genes are linked to the same chemical, so the cited papers may not show a direct effect.

LRBA has its expression controlled by TP53 [PMID 15016801].
LRBA has its state changed by AQP7 [PMID 11972053, 32406909]; AQP9 [PMID 11972053, 19341753, 32406909]; AS3MT [PMID 28537708, 32406909]; CTSL [PMID 23968587, 32406909]; GSTO1 [PMID 16930657, 32406909]; PNP [PMID 12928150, 19248796, 32406909]; SLCO1B1 [PMID 16479312, 32406909].
LRBA is affected by (-)-epigallocatechin 3-gallate [PMID 22079256]; 2,2',4,4'-Tetrabromodiphenyl ether [PMID 31675489]; 2,4-dibromophenyl 2,4,6-tribromophenyl ether [PMID 31675489]; 5-fluorouracil; Aflatoxin B2 alpha [PMID 30157460]; FR900359 [PMID 37730182]; Lactic Acid [PMID 30851411]; N(alpha)-methyl-L-tryptophan [PMID 31054353]; N-Nitrosopyrrolidine [PMID 32234424]; O-methyleugenol [PMID 32234424]; Vincristine [PMID 23649840]; acrolein [PMID 32699268]; aflatoxin B1 [PMID 20106945, 21641981, 22100608, 27153756, 30157460]; all-trans-retinoic acid [PMID 15498508]; alpha-pinene [PMID 32699268]; aristolochic acid A [PMID 33212167]; arsenite(3-) [PMID 32406909]; benzo[a]pyrene [PMID 19770486, 20064835, 20106945, 21632981, 21715664, 22316170 and 3 more]; benzo[a]pyrene diol epoxide I [PMID 26238291]; benzo[e]pyrene [PMID 30157460]; bicalutamide [PMID 15790403]; bis(2-chloroethyl) sulfide [PMID 25102026]; bisphenol A [PMID 31675489]; caffeine [PMID 35688186]; cisplatin [PMID 21858171, 27392435, 27594783].
LRBA is affected by cobalt dichloride [PMID 19320972]; coumarin [PMID 35688186]; cyclosporin A [PMID 20106945, 25562108]; cytarabine [PMID 21198554]; doxorubicin [PMID 29803840]; ethyl methanesulfonate [PMID 23649840]; formaldehyde [PMID 23649840]; fulvestrant [PMID 31601247]; ivermectin [PMID 32959892]; methapyrilene [PMID 30157460]; methyl methanesulfonate [PMID 23649840]; methylmercury chloride [PMID 28001369]; ochratoxin A [PMID 30559759]; ozone [PMID 32699268]; paracetamol [PMID 21420995, 29067470]; piroxicam [PMID 21858171]; potassium chromate [PMID 22079256]; ribonucleotide; rotenone [PMID 29955902]; tamibarotene [PMID 15498508]; triclosan [PMID 30510588]; valproic acid [PMID 23179753, 25979313, 29154799]; volatile organic compound [PMID 32699268].
LRBA is in a complex with G3BP1.